Celf6 (MGI:MGI:1923433)
GO-CAM causal activity model. Organism: Mus musculus.

Annotated activities:
- Celf6 acts causally upstream of or within synaptic transmission, serotonergic (part of synaptic transmission, serotonergic; occurs in brain) [PMID 23407934]
- Celf6 acts causally upstream of or within vocalization behavior [PMID 23407934]
Other statements:
- Celf6 (located in cytoplasm (part of brain; part of serotonergic neuron)) [PMID 23407934]